Fur regulon
Pseudomonas syringae pv. tomato str. DC3000, CollecTF

Regulator gene: Q87WN7

Activated targets (5):
- bfr (PSPTO_0653), bacterioferritin: site CCCGGGACGGTTCTCGT at NC_004578.1:706665-706681, ChIP-Seq, DNA-array expression analysis, DNAse footprinting, Motif-discovery [PMID:21784947 ], PMID 21784947
Operon PSPTO_3382 to PSPTO_3379
  - PSPTO_RS17480 (PSPTO_3382), PepSY domain-containing protein: site ATGATAATTGATATCAT at NC_004578.1:3803575-3803591, ChIP-Seq, DNA-array expression analysis, DNAse footprinting, Motif-discovery [PMID:21784947 ], PMID 21784947
  - PSPTO_RS17475 (PSPTO_3381), response regulator transcription factor
  - PSPTO_RS17470 (PSPTO_3380), ATP-binding protein
  - ctpM (PSPTO_3379), methyl-accepting chemotaxis protein CtpM

Repressed targets (41):
- PSPTO_RS17040 (PSPTO_3294), TonB-dependent siderophore receptor: site ATAGTACAGATTCGTAT at NC_004578.1:3726368-3726384, ChIP-Seq, DNA-array expression analysis, DNAse footprinting, Motif-discovery [PMID:21784947 ], PMID 21784947
Operon PSPTO_2138 to PSPTO_2145
  - PSPTO_RS11080 (PSPTO_2138), metal ABC transporter substrate-binding protein: site GTAGGAATATTTTGCGT at NC_004578.1:2329205-2329221, ChIP-Seq, DNA-array expression analysis, DNAse footprinting, Motif-discovery [PMID:21784947 ], PMID 21784947
  - PSPTO_RS11085 (PSPTO_2139), metal ABC transporter permease
  - PSPTO_RS11090 (PSPTO_2140), metal ABC transporter ATP-binding protein
  - PSPTO_RS11095 (PSPTO_2141), metal ABC transporter substrate-binding protein
  - PSPTO_RS11100 (PSPTO_2142), DUF6162 family protein
  - PSPTO_RS11105 (PSPTO_2143), hypothetical protein
  - PSPTO_RS11110 (PSPTO_2144), PA2404 family protein
  - PSPTO_RS11115 (PSPTO_2145), PepSY-associated TM helix domain-containing protein: site GTAGGAATATTTTGCGT at NC_004578.1:2329205-2329221, ChIP-Seq, DNA-array expression analysis, DNAse footprinting, Motif-discovery [PMID:21784947 ], PMID 21784947
Operon PSPTO_0424 to PSPTO_0426
  - rsmD (PSPTO_0424), 16S rRNA (guanine(966)-N(2))-methyltransferase RsmD: site ACAGGTTTCACTCGCAA at NC_004578.1:472269-472285, ChIP-Seq, DNA-array expression analysis, DNAse footprinting, Motif-discovery [PMID:21784947 ], PMID 21784947
  - PSPTO_RS02230 (PSPTO_0425), M16 family metallopeptidase
  - PSPTO_RS02235 (PSPTO_0426), M16 family metallopeptidase: site ACAGGTTTCACTCGCAA at NC_004578.1:472269-472285, ChIP-Seq, DNA-array expression analysis, DNAse footprinting, Motif-discovery [PMID:21784947 ], PMID 21784947
Operon PSPTO_1457 to PSPTO_1456
  - tadA (PSPTO_1457), tRNA adenosine(34) deaminase TadA: site ATGCCTCCCGTTTTCGT at NC_004578.1:1600632-1600648, ChIP-Seq, DNA-array expression analysis, DNAse footprinting, Motif-discovery [PMID:21784947 ], PMID 21784947
  - PSPTO_RS07640 (PSPTO_1456), multicopper oxidase family protein: site ATGCCTCCCGTTTTCGT at NC_004578.1:1600632-1600648, ChIP-Seq, DNA-array expression analysis, DNAse footprinting, Motif-discovery [PMID:21784947 ], PMID 21784947
- PSPTO_RS27435 (PSPTO_5310), glutamine synthetase family protein: site ATGATTGCGGATCTCAG at NC_004578.1:6038729-6038745, ChIP-Seq, DNA-array expression analysis, DNAse footprinting, Motif-discovery [PMID:21784947 ], PMID 21784947
- PSPTO_RS11160 (PSPTO_2152), TonB-dependent siderophore receptor: site TCGTTAATCGCTTTCGT at NC_004578.1:2362160-2362176, ChIP-Seq, DNA-array expression analysis, DNAse footprinting, Motif-discovery [PMID:21784947 ], PMID 21784947
Operon PSPTO_1916 to PSPTO_1915
  - PSPTO_RS09970 (PSPTO_1916), ketoacyl-ACP synthase III: site ACCGAAATGACTCGCAA at NC_004578.1:2094520-2094536, ChIP-Seq, DNA-array expression analysis, DNAse footprinting, Motif-discovery [PMID:21784947 ], PMID 21784947
  - vioB (PSPTO_1915), dTDP-4-amino-4,6-dideoxy-D-glucose acetyltransferase VioB: site ACCGAAATGACTCGCAA at NC_004578.1:2094520-2094536, ChIP-Seq, DNA-array expression analysis, DNAse footprinting, Motif-discovery [PMID:21784947 ], PMID 21784947
Operon PSPTO_4369 to PSPTO_4368
  - PSPTO_RS22640 (PSPTO_4369), DUF1513 domain-containing protein: site TTGCAAAGTCTTCTCGT at NC_004578.1:4931289-4931305, ChIP-Seq, DNA-array expression analysis, DNAse footprinting, Motif-discovery [PMID:21784947 ], PMID 21784947
  - PSPTO_RS22635 (PSPTO_4368), imelysin family protein: site TTGCAAAGTCTTCTCGT at NC_004578.1:4931289-4931305, ChIP-Seq, DNA-array expression analysis, DNAse footprinting, Motif-discovery [PMID:21784947 ], PMID 21784947
- PSPTO_5658: site TCAAGAACCCTTATCGT at NC_004578.1:3679909-3679925, ChIP-Seq, DNA-array expression analysis, DNAse footprinting, Motif-discovery [PMID:21784947 ], PMID 21784947
- azu (PSPTO_4923), azurin: site ATTCAAATGATTCGCAA at NC_004578.1:5573116-5573132, ChIP-Seq, DNA-array expression analysis, DNAse footprinting, Motif-discovery [PMID:21784947 ], PMID 21784947
- PSPTO_RS22625 (PSPTO_4366), imelysin family protein: site ATAAGAGGGATTATCGT at NC_004578.1:4929775-4929791, ChIP-Seq, DNA-array expression analysis, DNAse footprinting, Motif-discovery [PMID:21784947 ], PMID 21784947; site ATGCAAATCTTTCGCAT at NC_004578.1:4928122-4928138, ChIP-Seq, DNA-array expression analysis, DNAse footprinting, Motif-discovery [PMID:21784947 ], PMID 21784947
Operon PSPTO_3119 to PSPTO_3122
  - PSPTO_RS16130 (PSPTO_3119), glycoside hydrolase family 15 protein: site TCGCGAATGTTTATTAA at NC_004578.1:3508868-3508884, ChIP-Seq, DNA-array expression analysis, DNAse footprinting, Motif-discovery [PMID:21784947 ], PMID 21784947
  - PSPTO_RS16135 (PSPTO_3120), Cof-type HAD-IIB family hydrolase
  - zwf (PSPTO_3121), glucose-6-phosphate dehydrogenase
  - gnd (PSPTO_3122), phosphogluconate dehydrogenase (NAD(+)-dependent, decarboxylating): site TCGCGAATGTTTATTAA at NC_004578.1:3508868-3508884, ChIP-Seq, DNA-array expression analysis, DNAse footprinting, Motif-discovery [PMID:21784947 ], PMID 21784947
- PSPTO_RS01665 (PSPTO_0314), extracellular solute-binding protein: site TCGACAAGGGTTTTCAT at NC_004578.1:339933-339949, ChIP-Seq, DNA-array expression analysis, DNAse footprinting, Motif-discovery [PMID:21784947 ], PMID 21784947
Operon PSPTO_1282 to PSPTO_1284
  - PSPTO_RS06770 (PSPTO_1282), YbaN family protein: site ATACAACTGATTCTCAT at NC_004578.1:1413516-1413532, ChIP-Seq, DNA-array expression analysis, DNAse footprinting, Motif-discovery [PMID:21784947 ], PMID 21784947
  - PSPTO_RS06775 (PSPTO_1283), biliverdin-producing heme oxygenase
  - PSPTO_RS06780 (PSPTO_1284), TonB-dependent receptor: site ATACAACTGATTCTCAT at NC_004578.1:1413516-1413532, ChIP-Seq, DNA-array expression analysis, DNAse footprinting, Motif-discovery [PMID:21784947 ], PMID 21784947
- PSPTO_RS22695 (PSPTO_4381), DUF481 domain-containing protein: site ACGATATTGATTGTCGT at NC_004578.1:4943342-4943358, ChIP-Seq, DNA-array expression analysis, DNAse footprinting, Motif-discovery [PMID:21784947 ], PMID 21784947
- PSPTO_RS19090 (PSPTO_3692), TonB-dependent siderophore receptor: site TTGATAACTGTTCTCAT at NC_004578.1:4160059-4160075, ChIP-Seq, DNA-array expression analysis, DNAse footprinting, Motif-discovery [PMID:21784947 ], PMID 21784947
- PSPTO_RS17920 (PSPTO_3462), TonB-dependent receptor: site CTGGGAATGCTTATCAT at NC_004578.1:3906678-3906694, ChIP-Seq, DNA-array expression analysis, DNAse footprinting, Motif-discovery [PMID:21784947 ], PMID 21784947
- PSPTO_5649: site ATCATAACGATTCTCAT at NC_004578.1:1059007-1059023, ChIP-Seq, DNA-array expression analysis, DNAse footprinting, Motif-discovery [PMID:21784947 ], PMID 21784947
- PSPTO_RS21555 (PSPTO_4159), bacterioferritin-associated ferredoxin: site ATGAGAATGCTTGTCAA at NC_004578.1:4686558-4686574, ChIP-Seq, DNA-array expression analysis, DNAse footprinting, Motif-discovery [PMID:21784947 ], PMID 21784947
Operon PSPTO_4460 to PSPTO_4462
  - PSPTO_RS23100 (PSPTO_4460), DUF2753 family protein: site ATGATATTCATTATCAA at NC_004578.1:5023792-5023808, ChIP-Seq, DNA-array expression analysis, DNAse footprinting, Motif-discovery [PMID:21784947 ], PMID 21784947
  - PSPTO_RS23105 (PSPTO_4461), class II fumarate hydratase
  - PSPTO_RS23110 (PSPTO_4462), hypothetical protein: site ATGATATTCATTATCAA at NC_004578.1:5023792-5023808, ChIP-Seq, DNA-array expression analysis, DNAse footprinting, Motif-discovery [PMID:21784947 ], PMID 21784947
- PSPTO_RS23705 (PSPTO_4580), PA4570 family protein: site ATGAGAATTAATCTCAA at NC_004578.1:5177306-5177322, ChIP-Seq, DNA-array expression analysis, DNAse footprinting, Motif-discovery [PMID:21784947 ], PMID 21784947
- PSPTO_RS18460 (PSPTO_3574), TonB-dependent siderophore receptor: site TTGATAGTGATTCTCAT at NC_004578.1:4030341-4030357, ChIP-Seq, DNA-array expression analysis, DNAse footprinting, Motif-discovery [PMID:21784947 ], PMID 21784947
